Protein complexes predicted from mass spectrometry experiments, hu.MAP 3.0, confidence level 1 of 6 (1 is the highest)
Organism: Homo sapiens

Complex 04160.1: GIPC2, SH3BP4
Complex 04161.1: ACTG1, MYO5C
Complex 04162.1: PRIM1, PRIM2, NLGN4Y
Complex 04163.1: ZNF174, ZNF496, ZKSCAN3
Complex 04164.1: ATG2A, UBTD1, WDR45
Complex 04165.1: PRF1, SPRING1
Complex 04166.1: OXLD1, GRPEL2
Complex 04167.1: GUF1, AMACR
Complex 04168.1: RAMP2, MTFMT
Complex 04169.1: ANOS1, TSHZ3, ZBTB1
Complex 04170.1: SCO1, ERCC5
Complex 04171.1: NFYB, NFYC, DDX60
Complex 04172.1: SZT2, TMCO4, ITFG2, KICS2
Complex 04173.1: THBS2, ISYNA1
Complex 04174.1: RPSA, C21orf91
Complex 04175.1: RD3, FAM124A, NBEA
Complex 04176.1: SPAG1, WDR72, PIH1D2
Complex 04177.1: RALA, CPM, SORD
Complex 04178.1: POLE2, POLE, POLE4, POLE3, CHRAC1
Complex 04179.1: CASTOR2, CASTOR1, PLAAT4
Complex 04180.1: ATMIN, BCL2L11, DYNLL1, TP53BP1, MORC3, ZNF710, DYNLL2, ZNF608
Complex 04181.1: KBTBD8, KLHL29
Complex 04182.1: IBA57, ISCA2, RAB37
Complex 04183.1: DNAAF19, TBC1D2
Complex 04184.1: UGP2, TMPRSS12
Complex 04185.1: PNP, IRGQ
Complex 04186.1: PDIA3, ACAD10, MROH1, GML
Complex 04187.1: GSTT1, CIDEC, MYLK2
Complex 04188.1: CSN1S1, PDE10A
Complex 04189.1: EEF1B2, VARS1, EEF1G, EEF1D, CARS1, ABTB1
Complex 04190.1: MYL9, TCEAL2
Complex 04191.1: TK2, NHLRC1
Complex 04192.1: CFAP119, SCGB1D2, OR1E1, RORC, PER3, MYCT1
Complex 04193.1: CXCL2, CXCL3
Complex 04194.1: FAM193A, CCDC122, CNTRL, SYCE1, GOLGA1, CCDC88C
Complex 04195.1: TBX3, HNRNPLL
Complex 04196.1: SHISA3, SARM1
Complex 04197.1: KBTBD8, ADCY10, ZNF692, BAZ2A
Complex 04198.1: TRPC3, TRPC7
Complex 04199.1: MVP, PARP4
